EPHA8: pathway-derived functional interactions
Reactome functional interaction network. Organism: Homo sapiens.

EPHA8 is functionally linked, without direction, to [same complex, shared input] EFNA1, EFNA2, EFNA3, EFNA4, EFNA5.
EPHA8 is functionally linked, without direction, to [same complex] ADAM10.
EPHA8 is functionally linked, without direction, to [shared input] EFNB1, EFNB2, EFNB3, EPHA1, EPHA10, EPHA2, EPHA3, EPHA4, EPHA5, EPHA6, EPHA7, EPHB1, EPHB2, EPHB3, EPHB4, EPHB6.